L-arginine biosynthesis in Cryptococcus deneoformans (strain B-3501A) (Cryptococcus neoformans var. neoformans serotype D)

Class: Amino-acid biosynthesis

Sub-pathway: L-ornithine and N-acetyl-L-glutamate from L-glutamate and N(2)-acetyl-L-ornithine (cyclic)
Step 1 of 1: Arginine biosynthesis bifunctional protein ArgJ, mitochondrial, gene CNBD2760, UniProt P0CM21, EC 2.3.1.35, 2.3.1.1
  N(2)-acetyl-L-ornithine + L-glutamate = N-acetyl-L-glutamate + L-ornithine [RHEA:15349]
  L-glutamate + acetyl-CoA = N-acetyl-L-glutamate + CoA + H(+) [RHEA:24292]
  Location: Mitochondrion matrix
  Evidence for the pathway: by sequence model

Sub-pathway: N(2)-acetyl-L-ornithine from L-glutamate
Step 1 of 4: Amino-acid acetyltransferase, mitochondrial, gene ARG2 (CNBC2740), UniProt P0CM19, EC 2.3.1.1
  L-glutamate + acetyl-CoA = N-acetyl-L-glutamate + CoA + H(+) [RHEA:24292]
  Location: Mitochondrion
  Function: N-acetylglutamate synthase involved in arginine biosynthesis.
Step 1 of 4: Arginine biosynthesis bifunctional protein ArgJ, mitochondrial, gene CNBD2760, UniProt P0CM21, EC 2.3.1.35, 2.3.1.1
  N(2)-acetyl-L-ornithine + L-glutamate = N-acetyl-L-glutamate + L-ornithine [RHEA:15349]
  L-glutamate + acetyl-CoA = N-acetyl-L-glutamate + CoA + H(+) [RHEA:24292]
  Location: Mitochondrion matrix
  Function: Catalyzes two activities which are involved in the cyclic version of arginine biosynthesis: the synthesis of acetylglutamate from glutamate and acetyl-CoA, and of ornithine by transacetylation between acetylornithine and glutamate.
  Evidence for the pathway: by sequence model
